Organism: Homo sapiens
Assembly: Heterotrimer

Components:
1. zinc(2+) (CHEBI:29105)
2. USP12 (Ubiquitin carboxyl-terminal hydrolase 12, UniProt O75317), 1 copy
3. DMWD (Dystrophia myotonica WD repeat-containing protein, UniProt Q09019), 1 copy
4. WDR48 (WD repeat-containing protein 48, UniProt Q8TAF3), 1 copy

EC: 3.4.19.12
PDB structures: 5K1A, 5K1B
Evidence: biological system reconstruction evidence based on inference from background scientific knowledge used in manual assertion (ECO:0005547)
References: PMID 27373336, PMID 33844468

Complex: USP12-DMWD deubiquitinase complex
Complex Portal accession: CPX-9381
Also called: USP12-UAF1-WDR20 complex

Deubiquitinase complex responsible for the removal of ubiquitin chains from proteins. DMWD competes with WDR20 (Q8TBZ3) to occupy a binding site in USP12 and thus regulate USP12 subcellular location with the USP12-DMWD deubiquitinase complex being mainly located in the cytoplasm.

Properties: The USP domain of USP12 consists of three subdomains named as fingers, palm, and thumb. WDR48 and DMWD stabilize the structural elements around the catalytic site of USP12 and have a synergistic effect on the activation of the deubiquitinase.

Gene Ontology: cytoplasm (GO:0005737); cysteine-type deubiquitinase activity (GO:0004843); peptidase complex (GO:1905368); ubiquitin binding (GO:0043130)